EC 1.13.11.83: 4-hydroxy-3-prenylphenylpyruvate oxygenase

Class: Oxidoreductases (EC 1.-.-.-) > Acting on single donors with incorporation of molecular oxygen (oxygenases). The oxygen incorporated need not be derived from O2 (EC 1.13.-.-) > With incorporation of two atoms of oxygen (EC 1.13.11.-)
Reaction catalysed:
- 3-dimethylallyl-4-hydroxyphenylpyruvate + O2 = 3-dimethylallyl-4-hydroxymandelate + CO2
Rhea reactions: 3-dimethylallyl-4-hydroxyphenylpyruvate + O2 = 3-dimethylallyl-4-hydroxymandelate + CO2 (RHEA:52908)
Comments:
- Isolated from the bacterium Streptomyces roseochromogenes DS 12976.
- A bifunctional enzyme involved in clorobiocin biosynthesis that also catalyzes the activity of EC 1.13.12.23.
Cofactors recorded on its proteins: Fe(2+) (1)
Pathways recorded on its proteins:
- Antibiotic biosynthesis (1)

Swiss-Prot proteins (1 in 1 organisms):
- Streptomyces roseochromogenus subsp. oscitans: cloR (Q8GHB1)
